Organism: Homo sapiens
Source: HTRIdb
Content: experimentally verified transcription factor binding to human genes, grouped by technique and paper

Chromatin Immunoprecipitation, PMID 18850323 (1):
ABCC6

Chromatin Immunoprecipitation, PMID 19340300 (1):
- CDKN2A (cyclin dependent kinase inhibitor 2A)

Transcription factor: PLAGL1 (PLAG1 like zinc finger 1)
